Curated chemical-gene interactions, Comparative Toxicogenomics Database
Organism: Danio rerio

The compound results in increased expression of mRNA:
- akt1s1, baxa, casp3a, casp8, cd36, cxcl20, fabp1b.1, fabp2, mapk3, nfkbiaa, pik3r1, rela, tjp1b, tnfa, tp53 (PMID 38754199)

The compound results in decreased expression of mRNA:
- bcl2a, cpt1a2b, f11r.1, irs1, oclna, oclnb, pparab, tjp3 (PMID 38754199)

The compound results in decreased activity of protein:
- cat (PMID 38754199)

The compound results in increased activity of protein:
- gpt (PMID 38754199)

Effects on cell and tissue processes:
- the compound results in decreased behavioral response to acetic acid induced pain, in Embryo, Nonmammalian (PMID 38754199)
- the compound affects cholesterol metabolic process, in Embryo, Nonmammalian (PMID 38754199)
- [the compound affects cholesterol metabolic process] which results in increased abundance of Cholesterol, in Embryo, Nonmammalian (PMID 38754199)
- the compound affects heart development, in Pericardium (PMID 38754199)
- the compound results in increased L-aspartate:2-oxoglutarate aminotransferase activity, in Embryo, Nonmammalian (PMID 38754199)
- the compound affects liver development, in Liver (PMID 38754199)
- the compound results in decreased superoxide dismutase activity, in Embryo, Nonmammalian (PMID 38754199)
- the compound affects triglyceride metabolic process, in Embryo, Nonmammalian (PMID 38754199)
- [the compound affects triglyceride metabolic process] which results in increased abundance of Triglycerides, in Embryo, Nonmammalian (PMID 38754199)

Compound: evodiamine (MeSH C049639)
